MNXR162562: R hydroxy phenyl acyl CoA thioesterase Phenyl C70

Reaction: 3 Hydroxy 7 phenylheptanoic acid + CoA = 3 Hydroxyphenylheptanoyl CoA + H2O
Not balanced or not checked.
Compounds:
- 3 Hydroxy 7 phenylheptanoic acid (MNXM1092455; biggM:R_3hphpa)
- CoA (MNXM727276; chebi:57287), C21H32N7O16P3S, charge -4, SMILES CC(C)(COP(=O)([O-])OP(=O)([O-])OC[C@H]1O[C@@H](N2C=NC3=C2N=CN=C3N)[C@H](O)[C@@H]1OP(=O)([O-])[O-])[C@@H](O)C(=O)NCCC(=O)NCCS
- 3 Hydroxyphenylheptanoyl CoA (MNXM1092456; biggM:R_3hphpcoa)
- H2O (WATER; mnx:WATER), H2O, charge 0, SMILES [H]O[H]

The same reaction in each source database:
- BiGG RHACOAEP70 (R hydroxy phenyl acyl CoA thioesterase Phenyl C70): Coenzyme A + H+ + 3 Hydroxy 7 phenylheptanoic acid = H2O H2O + 3 Hydroxyphenylheptanoyl CoA
